Organism: Sphingopyxis alaskensis (strain DSM 13593 / LMG 18877 / RB2256) (Sphingomonas alaskensis)

Sub-pathway: D-glyceraldehyde 3-phosphate and glycerone phosphate from D-glucose
Step 2 of 4: Glucose-6-phosphate isomerase, gene pgi (Sala_1215), UniProt Q1GTU1, EC 5.3.1.9
  alpha-D-glucose 6-phosphate = beta-D-fructose 6-phosphate [RHEA:11816]
  Location: Cytoplasm
  Evidence for the pathway: by sequence model

Sub-pathway: pyruvate from D-glyceraldehyde 3-phosphate
Step 2 of 5: Phosphoglycerate kinase, gene pgk (Sala_1318), UniProt Q1GTJ0, EC 2.7.2.3
  (2R)-3-phosphoglycerate + ATP = (2R)-3-phospho-glyceroyl phosphate + ADP [RHEA:14801]
  Location: Cytoplasm
  Evidence for the pathway: by sequence model
Step 3 of 5: 2,3-bisphosphoglycerate-dependent phosphoglycerate mutase, gene gpmA (Sala_2829), UniProt Q1GP88, EC 5.4.2.11
  (2R)-2-phosphoglycerate = (2R)-3-phosphoglycerate [RHEA:15901]
  Function: Catalyzes the interconversion of 2-phosphoglycerate and 3-phosphoglycerate.
  Evidence for the pathway: by sequence model
Step 4 of 5: Enolase, gene eno (Sala_0523), UniProt Q1GVS8, EC 4.2.1.11
  (2R)-2-phosphoglycerate = phosphoenolpyruvate + H2O [RHEA:10164]
  Cofactors: Mg(2+)
  Location: Cytoplasm. Secreted. Cell surface
  Evidence for the pathway: by sequence model

Pathway: glycolysis (carbohydrate degradation) in Sphingopyxis alaskensis (strain DSM 13593 / LMG 18877 / RB2256) (Sphingomonas alaskensis).
